Enzyme: RPS6KA4
Species: Bos taurus
Database: iPTMnet
Note: the organism is that of the substrates

Substrates (phosphorylation sites) (1):
- CREB1 (cAMP responsive element binding protein 1): S117 (UniProt); PMID 11752053
